Reaction: H2O + 2-Aminobenzoyl-TSAVLQSGFRK-2,4-dinitrophenyl amide <-> SGFRK-2,4-dinitrophenyl amide + 2-Aminobenzoyl-TSAVLQ (SABIO-RK)

SARS coronavirus: SARS coronavirus main proteinase (EC 3.4.22.69), 1a (P0C6U8), rep (P0C6X7). Source: Correlation between dissociation and catalysis of SARS-CoV main protease (PMID 18275836).
  H2O + 2-Aminobenzoyl-TSAVLQSGFRK-2,4-dinitrophenyl amide => SGFRK-2,4-dinitrophenyl amide + 2-Aminobenzoyl-TSAVLQ
  H2O + 2-Aminobenzoyl-TSAVLQSGFRK-2,4-dinitrophenyl amide => 2-Aminobenzoyl-TSAVLQ + SGFRK-2,4-dinitrophenyl amide
  2-Aminobenzoyl-TSAVLQSGFRK-2,4-dinitrophenyl amide + H2O => SGFRK-2,4-dinitrophenyl amide + 2-Aminobenzoyl-TSAVLQ
  values for wildtype Mpro, pH 7.6, 30.0 °C: Km(2-Aminobenzoyl-TSAVLQSGFRK-2,4-dinitrophenyl amide) 1.1e-05 M, kcat(2-Aminobenzoyl-TSAVLQSGFRK-2,4-dinitrophenyl amide) 0.032 s^-1, kcat/Km(2-Aminobenzoyl-TSAVLQSGFRK-2,4-dinitrophenyl amide) 3e+09 M^-1 s^-1
  values for mutant Mpro delta306, pH 7.6, 30.0 °C: Km(2-Aminobenzoyl-TSAVLQSGFRK-2,4-dinitrophenyl amide) 2.1e-05 M, kcat(2-Aminobenzoyl-TSAVLQSGFRK-2,4-dinitrophenyl amide) 0.043 s^-1, kcat/Km(2-Aminobenzoyl-TSAVLQSGFRK-2,4-dinitrophenyl amide) 2.1e+09 M^-1 s^-1
  values for mutant Mpro delta(305-306), pH 7.6, 30.0 °C: Km(2-Aminobenzoyl-TSAVLQSGFRK-2,4-dinitrophenyl amide) 1.4e-05 M, kcat(2-Aminobenzoyl-TSAVLQSGFRK-2,4-dinitrophenyl amide) 0.039 s^-1, kcat/Km(2-Aminobenzoyl-TSAVLQSGFRK-2,4-dinitrophenyl amide) 2.7e+09 M^-1 s^-1
  values for mutant Mpro delta(304-306), pH 7.6, 30.0 °C: Km(2-Aminobenzoyl-TSAVLQSGFRK-2,4-dinitrophenyl amide) 6e-06 M, kcat(2-Aminobenzoyl-TSAVLQSGFRK-2,4-dinitrophenyl amide) 0.027 s^-1, kcat/Km(2-Aminobenzoyl-TSAVLQSGFRK-2,4-dinitrophenyl amide) 4.6e+09 M^-1 s^-1
  values for mutant Mpro delta(303-306), pH 7.6, 30.0 °C: Km(2-Aminobenzoyl-TSAVLQSGFRK-2,4-dinitrophenyl amide) 4e-06 M, kcat(2-Aminobenzoyl-TSAVLQSGFRK-2,4-dinitrophenyl amide) 0.022 s^-1, kcat/Km(2-Aminobenzoyl-TSAVLQSGFRK-2,4-dinitrophenyl amide) 5.9e+09 M^-1 s^-1
  values for mutant Mpro delta(302-306), pH 7.6, 30.0 °C: Km(2-Aminobenzoyl-TSAVLQSGFRK-2,4-dinitrophenyl amide) 2.2e-05 M, kcat(2-Aminobenzoyl-TSAVLQSGFRK-2,4-dinitrophenyl amide) 0.03 s^-1, kcat/Km(2-Aminobenzoyl-TSAVLQSGFRK-2,4-dinitrophenyl amide) 1.4e+09 M^-1 s^-1
  values for mutant Mpro delta(301-306), pH 7.6, 30.0 °C: Km(2-Aminobenzoyl-TSAVLQSGFRK-2,4-dinitrophenyl amide) 3e-05 M, kcat(2-Aminobenzoyl-TSAVLQSGFRK-2,4-dinitrophenyl amide) 0.025 s^-1, kcat/Km(2-Aminobenzoyl-TSAVLQSGFRK-2,4-dinitrophenyl amide) 8e+08 M^-1 s^-1
  values for mutant Mpro delta(300-306), pH 7.6, 30.0 °C: Km(2-Aminobenzoyl-TSAVLQSGFRK-2,4-dinitrophenyl amide) 1.5e-05 M, kcat(2-Aminobenzoyl-TSAVLQSGFRK-2,4-dinitrophenyl amide) 0.017 s^-1, kcat/Km(2-Aminobenzoyl-TSAVLQSGFRK-2,4-dinitrophenyl amide) 1.1e+09 M^-1 s^-1
  values for mutant Mpro delta(299-306), pH 7.6, 30.0 °C: Km(2-Aminobenzoyl-TSAVLQSGFRK-2,4-dinitrophenyl amide) 1.3e-05 M, kcat(2-Aminobenzoyl-TSAVLQSGFRK-2,4-dinitrophenyl amide) 0.001 s^-1, kcat/Km(2-Aminobenzoyl-TSAVLQSGFRK-2,4-dinitrophenyl amide) 8e+07 M^-1 s^-1
  values for mutant Mpro delta(298-306), pH 7.6, 30.0 °C: Km(2-Aminobenzoyl-TSAVLQSGFRK-2,4-dinitrophenyl amide) 3e-05 M, kcat(2-Aminobenzoyl-TSAVLQSGFRK-2,4-dinitrophenyl amide) 0.0006 s^-1, kcat/Km(2-Aminobenzoyl-TSAVLQSGFRK-2,4-dinitrophenyl amide) 2e+07 M^-1 s^-1
  values for mutant Mpro delta(297-306), pH 7.6, 30.0 °C: Km(2-Aminobenzoyl-TSAVLQSGFRK-2,4-dinitrophenyl amide) 2.1e-05 M, kcat(2-Aminobenzoyl-TSAVLQSGFRK-2,4-dinitrophenyl amide) 4e-05 s^-1, kcat/Km(2-Aminobenzoyl-TSAVLQSGFRK-2,4-dinitrophenyl amide) 2e+06 M^-1 s^-1
  values for mutant Mpro R298A, pH 7.6, 30.0 °C: Km(2-Aminobenzoyl-TSAVLQSGFRK-2,4-dinitrophenyl amide) 1.1e-05 M, kcat(2-Aminobenzoyl-TSAVLQSGFRK-2,4-dinitrophenyl amide) 0.0034 s^-1, kcat/Km(2-Aminobenzoyl-TSAVLQSGFRK-2,4-dinitrophenyl amide) 3e+08 M^-1 s^-1
  values for mutant Mpro R298K, pH 7.6, 30.0 °C: Km(2-Aminobenzoyl-TSAVLQSGFRK-2,4-dinitrophenyl amide) 1.6e-05 M, kcat(2-Aminobenzoyl-TSAVLQSGFRK-2,4-dinitrophenyl amide) 0.017 s^-1, kcat/Km(2-Aminobenzoyl-TSAVLQSGFRK-2,4-dinitrophenyl amide) 1.1e+09 M^-1 s^-1
  values for mutant Mpro R298L, pH 7.6, 30.0 °C: Km(2-Aminobenzoyl-TSAVLQSGFRK-2,4-dinitrophenyl amide) 1.3e-05 M, kcat(2-Aminobenzoyl-TSAVLQSGFRK-2,4-dinitrophenyl amide) 0.0048 s^-1, kcat/Km(2-Aminobenzoyl-TSAVLQSGFRK-2,4-dinitrophenyl amide) 4e+08 M^-1 s^-1
  values for mutant Mpro R298A/Q299A, pH 7.6, 30.0 °C: Km(2-Aminobenzoyl-TSAVLQSGFRK-2,4-dinitrophenyl amide) 1e-05 M, kcat(2-Aminobenzoyl-TSAVLQSGFRK-2,4-dinitrophenyl amide) 0.00021 s^-1, kcat/Km(2-Aminobenzoyl-TSAVLQSGFRK-2,4-dinitrophenyl amide) 2e+07 M^-1 s^-1
  values for mutant Mpro Q299A, pH 7.6, 30.0 °C: Km(2-Aminobenzoyl-TSAVLQSGFRK-2,4-dinitrophenyl amide) 1.8e-05 M, kcat(2-Aminobenzoyl-TSAVLQSGFRK-2,4-dinitrophenyl amide) 0.0007 s^-1, kcat/Km(2-Aminobenzoyl-TSAVLQSGFRK-2,4-dinitrophenyl amide) 4e+07 M^-1 s^-1
  values for mutant Mpro Q299E, pH 7.6, 30.0 °C: Km(2-Aminobenzoyl-TSAVLQSGFRK-2,4-dinitrophenyl amide) 5e-06 M, kcat(2-Aminobenzoyl-TSAVLQSGFRK-2,4-dinitrophenyl amide) 0.0022 s^-1, kcat/Km(2-Aminobenzoyl-TSAVLQSGFRK-2,4-dinitrophenyl amide) 4e+08 M^-1 s^-1
  values for mutant Mpro Q299K, pH 7.6, 30.0 °C: Km(2-Aminobenzoyl-TSAVLQSGFRK-2,4-dinitrophenyl amide) 3.7e-05 M, kcat(2-Aminobenzoyl-TSAVLQSGFRK-2,4-dinitrophenyl amide) 0.0021 s^-1, kcat/Km(2-Aminobenzoyl-TSAVLQSGFRK-2,4-dinitrophenyl amide) 6e+07 M^-1 s^-1
  values for mutant Mpro Q299N, pH 7.6, 30.0 °C: Km(2-Aminobenzoyl-TSAVLQSGFRK-2,4-dinitrophenyl amide) 5e-06 M, kcat(2-Aminobenzoyl-TSAVLQSGFRK-2,4-dinitrophenyl amide) 0.0017 s^-1, kcat/Km(2-Aminobenzoyl-TSAVLQSGFRK-2,4-dinitrophenyl amide) 4e+08 M^-1 s^-1
  values for mutant Mpro S123A, pH 7.6, 30.0 °C: Km(2-Aminobenzoyl-TSAVLQSGFRK-2,4-dinitrophenyl amide) 1.3e-05 M, kcat(2-Aminobenzoyl-TSAVLQSGFRK-2,4-dinitrophenyl amide) 0.033 s^-1, kcat/Km(2-Aminobenzoyl-TSAVLQSGFRK-2,4-dinitrophenyl amide) 2.6e+09 M^-1 s^-1
  values for mutant Mpro S123A/R298A, pH 7.6, 30.0 °C: Km(2-Aminobenzoyl-TSAVLQSGFRK-2,4-dinitrophenyl amide) 1.2e-05 M, kcat(2-Aminobenzoyl-TSAVLQSGFRK-2,4-dinitrophenyl amide) 0.0069 s^-1, kcat/Km(2-Aminobenzoyl-TSAVLQSGFRK-2,4-dinitrophenyl amide) 6e+08 M^-1 s^-1
  values for mutant Mpro S123C, pH 7.6, 30.0 °C: Km(2-Aminobenzoyl-TSAVLQSGFRK-2,4-dinitrophenyl amide) 1.3e-05 M, kcat(2-Aminobenzoyl-TSAVLQSGFRK-2,4-dinitrophenyl amide) 0.035 s^-1, kcat/Km(2-Aminobenzoyl-TSAVLQSGFRK-2,4-dinitrophenyl amide) 2.7e+09 M^-1 s^-1
  values for mutant Mpro S139A, pH 7.6, 30.0 °C: Km(2-Aminobenzoyl-TSAVLQSGFRK-2,4-dinitrophenyl amide) 1e-05 M, kcat(2-Aminobenzoyl-TSAVLQSGFRK-2,4-dinitrophenyl amide) 0.033 s^-1, kcat/Km(2-Aminobenzoyl-TSAVLQSGFRK-2,4-dinitrophenyl amide) 3.2e+09 M^-1 s^-1
  values for mutant Mpro S139A/Q299A, pH 7.6, 30.0 °C: Km(2-Aminobenzoyl-TSAVLQSGFRK-2,4-dinitrophenyl amide) 2.1e-05 M, kcat(2-Aminobenzoyl-TSAVLQSGFRK-2,4-dinitrophenyl amide) 0.0048 s^-1, kcat/Km(2-Aminobenzoyl-TSAVLQSGFRK-2,4-dinitrophenyl amide) 2e+08 M^-1 s^-1
SARS coronavirus: SARS coronavirus main proteinase (EC 3.4.22.69), 1a (P0C6U8), rep (P0C6X7), rep (P0C6X7), 1a (P0C6U8). Source: Correlation between dissociation and catalysis of SARS-CoV main protease (PMID 18275836).
  2-Aminobenzoyl-TSAVLQSGFRK-2,4-dinitrophenyl amide + H2O => 2-Aminobenzoyl-TSAVLQ + SGFRK-2,4-dinitrophenyl amide
  2-Aminobenzoyl-TSAVLQSGFRK-2,4-dinitrophenyl amide + H2O => SGFRK-2,4-dinitrophenyl amide + 2-Aminobenzoyl-TSAVLQ
  H2O + 2-Aminobenzoyl-TSAVLQSGFRK-2,4-dinitrophenyl amide => SGFRK-2,4-dinitrophenyl amide + 2-Aminobenzoyl-TSAVLQ
  H2O + 2-Aminobenzoyl-TSAVLQSGFRK-2,4-dinitrophenyl amide => 2-Aminobenzoyl-TSAVLQ + SGFRK-2,4-dinitrophenyl amide
  values for wildtype Mpro, pH 7.6, 30.0 °C: Km(2-Aminobenzoyl-TSAVLQSGFRK-2,4-dinitrophenyl amide) 1.1e-05 M, kcat(2-Aminobenzoyl-TSAVLQSGFRK-2,4-dinitrophenyl amide) 0.032 s^-1, kcat/Km(2-Aminobenzoyl-TSAVLQSGFRK-2,4-dinitrophenyl amide) 3e+09 M^-1 s^-1
  values for mutant Mpro delta306, pH 7.6, 30.0 °C: Km(2-Aminobenzoyl-TSAVLQSGFRK-2,4-dinitrophenyl amide) 2.1e-05 M, kcat(2-Aminobenzoyl-TSAVLQSGFRK-2,4-dinitrophenyl amide) 0.043 s^-1, kcat/Km(2-Aminobenzoyl-TSAVLQSGFRK-2,4-dinitrophenyl amide) 2.1e+09 M^-1 s^-1
  values for mutant Mpro delta(305-306), pH 7.6, 30.0 °C: Km(2-Aminobenzoyl-TSAVLQSGFRK-2,4-dinitrophenyl amide) 1.4e-05 M, kcat(2-Aminobenzoyl-TSAVLQSGFRK-2,4-dinitrophenyl amide) 0.039 s^-1, kcat/Km(2-Aminobenzoyl-TSAVLQSGFRK-2,4-dinitrophenyl amide) 2.7e+09 M^-1 s^-1
  values for mutant Mpro delta(304-306), pH 7.6, 30.0 °C: Km(2-Aminobenzoyl-TSAVLQSGFRK-2,4-dinitrophenyl amide) 6e-06 M, kcat(2-Aminobenzoyl-TSAVLQSGFRK-2,4-dinitrophenyl amide) 0.027 s^-1, kcat/Km(2-Aminobenzoyl-TSAVLQSGFRK-2,4-dinitrophenyl amide) 4.6e+09 M^-1 s^-1
  values for mutant Mpro delta(303-306), pH 7.6, 30.0 °C: Km(2-Aminobenzoyl-TSAVLQSGFRK-2,4-dinitrophenyl amide) 4e-06 M, kcat(2-Aminobenzoyl-TSAVLQSGFRK-2,4-dinitrophenyl amide) 0.022 s^-1, kcat/Km(2-Aminobenzoyl-TSAVLQSGFRK-2,4-dinitrophenyl amide) 5.9e+09 M^-1 s^-1
  values for mutant Mpro delta(302-306), pH 7.6, 30.0 °C: Km(2-Aminobenzoyl-TSAVLQSGFRK-2,4-dinitrophenyl amide) 2.2e-05 M, kcat(2-Aminobenzoyl-TSAVLQSGFRK-2,4-dinitrophenyl amide) 0.03 s^-1, kcat/Km(2-Aminobenzoyl-TSAVLQSGFRK-2,4-dinitrophenyl amide) 1.4e+09 M^-1 s^-1
  values for mutant Mpro delta(301-306), pH 7.6, 30.0 °C: Km(2-Aminobenzoyl-TSAVLQSGFRK-2,4-dinitrophenyl amide) 3e-05 M, kcat(2-Aminobenzoyl-TSAVLQSGFRK-2,4-dinitrophenyl amide) 0.025 s^-1, kcat/Km(2-Aminobenzoyl-TSAVLQSGFRK-2,4-dinitrophenyl amide) 8e+08 M^-1 s^-1
  values for mutant Mpro delta(300-306), pH 7.6, 30.0 °C: Km(2-Aminobenzoyl-TSAVLQSGFRK-2,4-dinitrophenyl amide) 1.5e-05 M, kcat(2-Aminobenzoyl-TSAVLQSGFRK-2,4-dinitrophenyl amide) 0.017 s^-1, kcat/Km(2-Aminobenzoyl-TSAVLQSGFRK-2,4-dinitrophenyl amide) 1.1e+09 M^-1 s^-1
  values for mutant Mpro delta(299-306), pH 7.6, 30.0 °C: Km(2-Aminobenzoyl-TSAVLQSGFRK-2,4-dinitrophenyl amide) 1.3e-05 M, kcat(2-Aminobenzoyl-TSAVLQSGFRK-2,4-dinitrophenyl amide) 0.001 s^-1, kcat/Km(2-Aminobenzoyl-TSAVLQSGFRK-2,4-dinitrophenyl amide) 8e+07 M^-1 s^-1
  values for mutant Mpro delta(298-306), pH 7.6, 30.0 °C: Km(2-Aminobenzoyl-TSAVLQSGFRK-2,4-dinitrophenyl amide) 3e-05 M, kcat(2-Aminobenzoyl-TSAVLQSGFRK-2,4-dinitrophenyl amide) 0.0006 s^-1, kcat/Km(2-Aminobenzoyl-TSAVLQSGFRK-2,4-dinitrophenyl amide) 2e+07 M^-1 s^-1
  values for mutant Mpro delta(297-306), pH 7.6, 30.0 °C: Km(2-Aminobenzoyl-TSAVLQSGFRK-2,4-dinitrophenyl amide) 2.1e-05 M, kcat(2-Aminobenzoyl-TSAVLQSGFRK-2,4-dinitrophenyl amide) 4e-05 s^-1, kcat/Km(2-Aminobenzoyl-TSAVLQSGFRK-2,4-dinitrophenyl amide) 2e+06 M^-1 s^-1
  values for mutant Mpro R298A, pH 7.6, 30.0 °C: Km(2-Aminobenzoyl-TSAVLQSGFRK-2,4-dinitrophenyl amide) 1.1e-05 M, kcat(2-Aminobenzoyl-TSAVLQSGFRK-2,4-dinitrophenyl amide) 0.0034 s^-1, kcat/Km(2-Aminobenzoyl-TSAVLQSGFRK-2,4-dinitrophenyl amide) 3e+08 M^-1 s^-1
  values for mutant Mpro R298K, pH 7.6, 30.0 °C: Km(2-Aminobenzoyl-TSAVLQSGFRK-2,4-dinitrophenyl amide) 1.6e-05 M, kcat(2-Aminobenzoyl-TSAVLQSGFRK-2,4-dinitrophenyl amide) 0.017 s^-1, kcat/Km(2-Aminobenzoyl-TSAVLQSGFRK-2,4-dinitrophenyl amide) 1.1e+09 M^-1 s^-1
  values for mutant Mpro R298L, pH 7.6, 30.0 °C: Km(2-Aminobenzoyl-TSAVLQSGFRK-2,4-dinitrophenyl amide) 1.3e-05 M, kcat(2-Aminobenzoyl-TSAVLQSGFRK-2,4-dinitrophenyl amide) 0.0048 s^-1, kcat/Km(2-Aminobenzoyl-TSAVLQSGFRK-2,4-dinitrophenyl amide) 4e+08 M^-1 s^-1
  values for mutant Mpro R298A/Q299A, pH 7.6, 30.0 °C: Km(2-Aminobenzoyl-TSAVLQSGFRK-2,4-dinitrophenyl amide) 1e-05 M, kcat(2-Aminobenzoyl-TSAVLQSGFRK-2,4-dinitrophenyl amide) 0.00021 s^-1, kcat/Km(2-Aminobenzoyl-TSAVLQSGFRK-2,4-dinitrophenyl amide) 2e+07 M^-1 s^-1
  values for mutant Mpro Q299A, pH 7.6, 30.0 °C: Km(2-Aminobenzoyl-TSAVLQSGFRK-2,4-dinitrophenyl amide) 1.8e-05 M, kcat(2-Aminobenzoyl-TSAVLQSGFRK-2,4-dinitrophenyl amide) 0.0007 s^-1, kcat/Km(2-Aminobenzoyl-TSAVLQSGFRK-2,4-dinitrophenyl amide) 4e+07 M^-1 s^-1
  values for mutant Mpro Q299E, pH 7.6, 30.0 °C: Km(2-Aminobenzoyl-TSAVLQSGFRK-2,4-dinitrophenyl amide) 5e-06 M, kcat(2-Aminobenzoyl-TSAVLQSGFRK-2,4-dinitrophenyl amide) 0.0022 s^-1, kcat/Km(2-Aminobenzoyl-TSAVLQSGFRK-2,4-dinitrophenyl amide) 4e+08 M^-1 s^-1
  values for mutant Mpro Q299K, pH 7.6, 30.0 °C: Km(2-Aminobenzoyl-TSAVLQSGFRK-2,4-dinitrophenyl amide) 3.7e-05 M, kcat(2-Aminobenzoyl-TSAVLQSGFRK-2,4-dinitrophenyl amide) 0.0021 s^-1, kcat/Km(2-Aminobenzoyl-TSAVLQSGFRK-2,4-dinitrophenyl amide) 6e+07 M^-1 s^-1
  values for mutant Mpro Q299N, pH 7.6, 30.0 °C: Km(2-Aminobenzoyl-TSAVLQSGFRK-2,4-dinitrophenyl amide) 5e-06 M, kcat(2-Aminobenzoyl-TSAVLQSGFRK-2,4-dinitrophenyl amide) 0.0017 s^-1, kcat/Km(2-Aminobenzoyl-TSAVLQSGFRK-2,4-dinitrophenyl amide) 4e+08 M^-1 s^-1
  values for mutant Mpro S123A, pH 7.6, 30.0 °C: Km(2-Aminobenzoyl-TSAVLQSGFRK-2,4-dinitrophenyl amide) 1.3e-05 M, kcat(2-Aminobenzoyl-TSAVLQSGFRK-2,4-dinitrophenyl amide) 0.033 s^-1, kcat/Km(2-Aminobenzoyl-TSAVLQSGFRK-2,4-dinitrophenyl amide) 2.6e+09 M^-1 s^-1
  values for mutant Mpro S123A/R298A, pH 7.6, 30.0 °C: Km(2-Aminobenzoyl-TSAVLQSGFRK-2,4-dinitrophenyl amide) 1.2e-05 M, kcat(2-Aminobenzoyl-TSAVLQSGFRK-2,4-dinitrophenyl amide) 0.0069 s^-1, kcat/Km(2-Aminobenzoyl-TSAVLQSGFRK-2,4-dinitrophenyl amide) 6e+08 M^-1 s^-1
  values for mutant Mpro S123C, pH 7.6, 30.0 °C: Km(2-Aminobenzoyl-TSAVLQSGFRK-2,4-dinitrophenyl amide) 1.3e-05 M, kcat(2-Aminobenzoyl-TSAVLQSGFRK-2,4-dinitrophenyl amide) 0.035 s^-1, kcat/Km(2-Aminobenzoyl-TSAVLQSGFRK-2,4-dinitrophenyl amide) 2.7e+09 M^-1 s^-1
  values for mutant Mpro S139A, pH 7.6, 30.0 °C: Km(2-Aminobenzoyl-TSAVLQSGFRK-2,4-dinitrophenyl amide) 1e-05 M, kcat(2-Aminobenzoyl-TSAVLQSGFRK-2,4-dinitrophenyl amide) 0.033 s^-1, kcat/Km(2-Aminobenzoyl-TSAVLQSGFRK-2,4-dinitrophenyl amide) 3.2e+09 M^-1 s^-1
  values for mutant Mpro S139A/Q299A, pH 7.6, 30.0 °C: Km(2-Aminobenzoyl-TSAVLQSGFRK-2,4-dinitrophenyl amide) 2.1e-05 M, kcat(2-Aminobenzoyl-TSAVLQSGFRK-2,4-dinitrophenyl amide) 0.0048 s^-1, kcat/Km(2-Aminobenzoyl-TSAVLQSGFRK-2,4-dinitrophenyl amide) 2e+08 M^-1 s^-1
SARS coronavirus: SARS coronavirus main proteinase (EC 3.4.22.69), rep (P0C6X7), 1a (P0C6U8). Source: Correlation between dissociation and catalysis of SARS-CoV main protease (PMID 18275836).
  2-Aminobenzoyl-TSAVLQSGFRK-2,4-dinitrophenyl amide + H2O => 2-Aminobenzoyl-TSAVLQ + SGFRK-2,4-dinitrophenyl amide
  values for wildtype Mpro, pH 7.6, 30.0 °C: Km(2-Aminobenzoyl-TSAVLQSGFRK-2,4-dinitrophenyl amide) 1.1e-05 M, kcat(2-Aminobenzoyl-TSAVLQSGFRK-2,4-dinitrophenyl amide) 0.032 s^-1, kcat/Km(2-Aminobenzoyl-TSAVLQSGFRK-2,4-dinitrophenyl amide) 3e+09 M^-1 s^-1
  values for mutant Mpro delta306, pH 7.6, 30.0 °C: Km(2-Aminobenzoyl-TSAVLQSGFRK-2,4-dinitrophenyl amide) 2.1e-05 M, kcat(2-Aminobenzoyl-TSAVLQSGFRK-2,4-dinitrophenyl amide) 0.043 s^-1, kcat/Km(2-Aminobenzoyl-TSAVLQSGFRK-2,4-dinitrophenyl amide) 2.1e+09 M^-1 s^-1
  values for mutant Mpro delta(305-306), pH 7.6, 30.0 °C: Km(2-Aminobenzoyl-TSAVLQSGFRK-2,4-dinitrophenyl amide) 1.4e-05 M, kcat(2-Aminobenzoyl-TSAVLQSGFRK-2,4-dinitrophenyl amide) 0.039 s^-1, kcat/Km(2-Aminobenzoyl-TSAVLQSGFRK-2,4-dinitrophenyl amide) 2.7e+09 M^-1 s^-1
  values for mutant Mpro delta(304-306), pH 7.6, 30.0 °C: Km(2-Aminobenzoyl-TSAVLQSGFRK-2,4-dinitrophenyl amide) 6e-06 M, kcat(2-Aminobenzoyl-TSAVLQSGFRK-2,4-dinitrophenyl amide) 0.027 s^-1, kcat/Km(2-Aminobenzoyl-TSAVLQSGFRK-2,4-dinitrophenyl amide) 4.6e+09 M^-1 s^-1
  values for mutant Mpro delta(303-306), pH 7.6, 30.0 °C: Km(2-Aminobenzoyl-TSAVLQSGFRK-2,4-dinitrophenyl amide) 4e-06 M, kcat(2-Aminobenzoyl-TSAVLQSGFRK-2,4-dinitrophenyl amide) 0.022 s^-1, kcat/Km(2-Aminobenzoyl-TSAVLQSGFRK-2,4-dinitrophenyl amide) 5.9e+09 M^-1 s^-1
  values for mutant Mpro delta(302-306), pH 7.6, 30.0 °C: Km(2-Aminobenzoyl-TSAVLQSGFRK-2,4-dinitrophenyl amide) 2.2e-05 M, kcat(2-Aminobenzoyl-TSAVLQSGFRK-2,4-dinitrophenyl amide) 0.03 s^-1, kcat/Km(2-Aminobenzoyl-TSAVLQSGFRK-2,4-dinitrophenyl amide) 1.4e+09 M^-1 s^-1
  values for mutant Mpro delta(301-306), pH 7.6, 30.0 °C: Km(2-Aminobenzoyl-TSAVLQSGFRK-2,4-dinitrophenyl amide) 3e-05 M, kcat(2-Aminobenzoyl-TSAVLQSGFRK-2,4-dinitrophenyl amide) 0.025 s^-1, kcat/Km(2-Aminobenzoyl-TSAVLQSGFRK-2,4-dinitrophenyl amide) 8e+08 M^-1 s^-1
  values for mutant Mpro delta(300-306), pH 7.6, 30.0 °C: Km(2-Aminobenzoyl-TSAVLQSGFRK-2,4-dinitrophenyl amide) 1.5e-05 M, kcat(2-Aminobenzoyl-TSAVLQSGFRK-2,4-dinitrophenyl amide) 0.017 s^-1, kcat/Km(2-Aminobenzoyl-TSAVLQSGFRK-2,4-dinitrophenyl amide) 1.1e+09 M^-1 s^-1
  values for mutant Mpro delta(299-306), pH 7.6, 30.0 °C: Km(2-Aminobenzoyl-TSAVLQSGFRK-2,4-dinitrophenyl amide) 1.3e-05 M, kcat(2-Aminobenzoyl-TSAVLQSGFRK-2,4-dinitrophenyl amide) 0.001 s^-1, kcat/Km(2-Aminobenzoyl-TSAVLQSGFRK-2,4-dinitrophenyl amide) 8e+07 M^-1 s^-1
  values for mutant Mpro delta(298-306), pH 7.6, 30.0 °C: Km(2-Aminobenzoyl-TSAVLQSGFRK-2,4-dinitrophenyl amide) 3e-05 M, kcat(2-Aminobenzoyl-TSAVLQSGFRK-2,4-dinitrophenyl amide) 0.0006 s^-1, kcat/Km(2-Aminobenzoyl-TSAVLQSGFRK-2,4-dinitrophenyl amide) 2e+07 M^-1 s^-1
  values for mutant Mpro delta(297-306), pH 7.6, 30.0 °C: Km(2-Aminobenzoyl-TSAVLQSGFRK-2,4-dinitrophenyl amide) 2.1e-05 M, kcat(2-Aminobenzoyl-TSAVLQSGFRK-2,4-dinitrophenyl amide) 4e-05 s^-1, kcat/Km(2-Aminobenzoyl-TSAVLQSGFRK-2,4-dinitrophenyl amide) 2e+06 M^-1 s^-1
  values for mutant Mpro R298A, pH 7.6, 30.0 °C: Km(2-Aminobenzoyl-TSAVLQSGFRK-2,4-dinitrophenyl amide) 1.1e-05 M, kcat(2-Aminobenzoyl-TSAVLQSGFRK-2,4-dinitrophenyl amide) 0.0034 s^-1, kcat/Km(2-Aminobenzoyl-TSAVLQSGFRK-2,4-dinitrophenyl amide) 3e+08 M^-1 s^-1
  values for mutant Mpro R298K, pH 7.6, 30.0 °C: Km(2-Aminobenzoyl-TSAVLQSGFRK-2,4-dinitrophenyl amide) 1.6e-05 M, kcat(2-Aminobenzoyl-TSAVLQSGFRK-2,4-dinitrophenyl amide) 0.017 s^-1, kcat/Km(2-Aminobenzoyl-TSAVLQSGFRK-2,4-dinitrophenyl amide) 1.1e+09 M^-1 s^-1
  values for mutant Mpro R298L, pH 7.6, 30.0 °C: Km(2-Aminobenzoyl-TSAVLQSGFRK-2,4-dinitrophenyl amide) 1.3e-05 M, kcat(2-Aminobenzoyl-TSAVLQSGFRK-2,4-dinitrophenyl amide) 0.0048 s^-1, kcat/Km(2-Aminobenzoyl-TSAVLQSGFRK-2,4-dinitrophenyl amide) 4e+08 M^-1 s^-1
  values for mutant Mpro R298A/Q299A, pH 7.6, 30.0 °C: Km(2-Aminobenzoyl-TSAVLQSGFRK-2,4-dinitrophenyl amide) 1e-05 M, kcat(2-Aminobenzoyl-TSAVLQSGFRK-2,4-dinitrophenyl amide) 0.00021 s^-1, kcat/Km(2-Aminobenzoyl-TSAVLQSGFRK-2,4-dinitrophenyl amide) 2e+07 M^-1 s^-1
  values for mutant Mpro Q299A, pH 7.6, 30.0 °C: Km(2-Aminobenzoyl-TSAVLQSGFRK-2,4-dinitrophenyl amide) 1.8e-05 M, kcat(2-Aminobenzoyl-TSAVLQSGFRK-2,4-dinitrophenyl amide) 0.0007 s^-1, kcat/Km(2-Aminobenzoyl-TSAVLQSGFRK-2,4-dinitrophenyl amide) 4e+07 M^-1 s^-1
  values for mutant Mpro Q299E, pH 7.6, 30.0 °C: Km(2-Aminobenzoyl-TSAVLQSGFRK-2,4-dinitrophenyl amide) 5e-06 M, kcat(2-Aminobenzoyl-TSAVLQSGFRK-2,4-dinitrophenyl amide) 0.0022 s^-1, kcat/Km(2-Aminobenzoyl-TSAVLQSGFRK-2,4-dinitrophenyl amide) 4e+08 M^-1 s^-1
  values for mutant Mpro Q299K, pH 7.6, 30.0 °C: Km(2-Aminobenzoyl-TSAVLQSGFRK-2,4-dinitrophenyl amide) 3.7e-05 M, kcat(2-Aminobenzoyl-TSAVLQSGFRK-2,4-dinitrophenyl amide) 0.0021 s^-1, kcat/Km(2-Aminobenzoyl-TSAVLQSGFRK-2,4-dinitrophenyl amide) 6e+07 M^-1 s^-1
  values for mutant Mpro Q299N, pH 7.6, 30.0 °C: Km(2-Aminobenzoyl-TSAVLQSGFRK-2,4-dinitrophenyl amide) 5e-06 M, kcat(2-Aminobenzoyl-TSAVLQSGFRK-2,4-dinitrophenyl amide) 0.0017 s^-1, kcat/Km(2-Aminobenzoyl-TSAVLQSGFRK-2,4-dinitrophenyl amide) 4e+08 M^-1 s^-1
  values for mutant Mpro S123A, pH 7.6, 30.0 °C: Km(2-Aminobenzoyl-TSAVLQSGFRK-2,4-dinitrophenyl amide) 1.3e-05 M, kcat(2-Aminobenzoyl-TSAVLQSGFRK-2,4-dinitrophenyl amide) 0.033 s^-1, kcat/Km(2-Aminobenzoyl-TSAVLQSGFRK-2,4-dinitrophenyl amide) 2.6e+09 M^-1 s^-1
  values for mutant Mpro S123A/R298A, pH 7.6, 30.0 °C: Km(2-Aminobenzoyl-TSAVLQSGFRK-2,4-dinitrophenyl amide) 1.2e-05 M, kcat(2-Aminobenzoyl-TSAVLQSGFRK-2,4-dinitrophenyl amide) 0.0069 s^-1, kcat/Km(2-Aminobenzoyl-TSAVLQSGFRK-2,4-dinitrophenyl amide) 6e+08 M^-1 s^-1
  values for mutant Mpro S123C, pH 7.6, 30.0 °C: Km(2-Aminobenzoyl-TSAVLQSGFRK-2,4-dinitrophenyl amide) 1.3e-05 M, kcat(2-Aminobenzoyl-TSAVLQSGFRK-2,4-dinitrophenyl amide) 0.035 s^-1, kcat/Km(2-Aminobenzoyl-TSAVLQSGFRK-2,4-dinitrophenyl amide) 2.7e+09 M^-1 s^-1
  values for mutant Mpro S139A, pH 7.6, 30.0 °C: Km(2-Aminobenzoyl-TSAVLQSGFRK-2,4-dinitrophenyl amide) 1e-05 M, kcat(2-Aminobenzoyl-TSAVLQSGFRK-2,4-dinitrophenyl amide) 0.033 s^-1, kcat/Km(2-Aminobenzoyl-TSAVLQSGFRK-2,4-dinitrophenyl amide) 3.2e+09 M^-1 s^-1
  values for mutant Mpro S139A/Q299A, pH 7.6, 30.0 °C: Km(2-Aminobenzoyl-TSAVLQSGFRK-2,4-dinitrophenyl amide) 2.1e-05 M, kcat(2-Aminobenzoyl-TSAVLQSGFRK-2,4-dinitrophenyl amide) 0.0048 s^-1, kcat/Km(2-Aminobenzoyl-TSAVLQSGFRK-2,4-dinitrophenyl amide) 2e+08 M^-1 s^-1
SARS coronavirus: SARS coronavirus main proteinase (EC 3.4.22.69), rep (P0C6X7), 1a (P0C6U8), rep (P0C6X7), 1a (P0C6U8). Source: Correlation between dissociation and catalysis of SARS-CoV main protease (PMID 18275836).
  H2O + 2-Aminobenzoyl-TSAVLQSGFRK-2,4-dinitrophenyl amide => 2-Aminobenzoyl-TSAVLQ + SGFRK-2,4-dinitrophenyl amide; rate law Michaelis-Menten; recombinant; pH 7.6, 30 °C; kcat 0.032 ± 0.003 s^-1, concentration(2-Aminobenzoyl-TSAVLQSGFRK-2,4-dinitrophenyl amide) 1e-06 to 4.9e-05 M, kcat/Km(2-Aminobenzoyl-TSAVLQSGFRK-2,4-dinitrophenyl amide) 3e+09 ± 1e+09 M^-1 s^-1, concentration(unknown compound) 2.9e-07 M, Km(2-Aminobenzoyl-TSAVLQSGFRK-2,4-dinitrophenyl amide) 1.1e-05 ± 3e-06 M
  H2O + 2-Aminobenzoyl-TSAVLQSGFRK-2,4-dinitrophenyl amide => SGFRK-2,4-dinitrophenyl amide + 2-Aminobenzoyl-TSAVLQ
  2-Aminobenzoyl-TSAVLQSGFRK-2,4-dinitrophenyl amide + H2O => SGFRK-2,4-dinitrophenyl amide + 2-Aminobenzoyl-TSAVLQ
  2-Aminobenzoyl-TSAVLQSGFRK-2,4-dinitrophenyl amide + H2O => 2-Aminobenzoyl-TSAVLQ + SGFRK-2,4-dinitrophenyl amide
  H2O + 2-Aminobenzoyl-TSAVLQSGFRK-2,4-dinitrophenyl amide => 2-Aminobenzoyl-TSAVLQ + SGFRK-2,4-dinitrophenyl amide